PPP2CA: innate immunity interactions
Curated in InnateDB. Organism: Homo sapiens.

CREB1 physically associates with PPP2CA promoter (physical association). chromatin immunoprecipitation assay, T cell, peripheral blood, PMID 21346232
MAPK14 physically associates with PPP2CA (physical association). anti bait coimmunoprecipitation, mast cell, leukemia cell line, PMID 15316034
VDR physically associates with PPP2CA (physical association). coimmunoprecipitation, epithelial cell, colorectal adenocarcinoma cell line, PMID 12036952